Text mining of the figure suggests these Homo sapiens genes: TLR4, GSDMD, NLRP3
Text mining of the figure suggests these Mus musculus genes: Tlr4, Gsdmd, Nlrp3

Caption: Mß-CD attenuated atherosclerosis by inhibiting GSDMD-mediated pyroptosis. The mechanism involved the TLR4/NF-κB/NLRP3 pathway inhibition
Paper: Cyclodextrin attenuates atherosclerosis by diminishing gasdermin D (GSDMD)-mediated pyroptosis. Mohammad Ismail Hajary Sagor, et al. Sci Rep. 2025;15(NA). PMC12218160, F7
Pathway figure: Mß-CD attenuated atherosclerosis by inhibiting GSDMD-mediated pyroptosis
